SynGO synapse annotation of Rph3a
Organism: Rattus norvegicus
Type: Gene Ontology causal activity model
Rationale: enriched in highly purified synaptic vesicle fraction, enriched during final purification. Experimental description: p844

Annotated activities:
1. activity of Rph3a [PMID 17110340]
   occurs in: extrinsic component of synaptic vesicle membrane (part of brain) [PMID 17110340]

Gene products: Rph3a